NAD(+) biosynthesis in Methanococcus maripaludis (strain C7 / ATCC BAA-1331)

Class: Cofactor biosynthesis

Sub-pathway: NAD(+) from nicotinamide D-ribonucleotide
Step 1 of 1: Nicotinamide-nucleotide adenylyltransferase, gene MmarC7_0825, UniProt A6VHG6, EC 2.7.7.1
  beta-nicotinamide D-ribonucleotide + ATP + H(+) = diphosphate + NAD(+) [RHEA:21360]
  Location: Cytoplasm
  Evidence for the pathway: by sequence model

Sub-pathway: iminoaspartate from L-aspartate (dehydrogenase route)
Step 1 of 1: L-aspartate dehydrogenase, gene nadX (MmarC7_1758), UniProt A6VK38, EC 1.4.1.21
  L-aspartate + NADP(+) + H2O = oxaloacetate + NH4(+) + NADPH + H(+) [RHEA:11784]
  L-aspartate + NAD(+) + H2O = oxaloacetate + NH4(+) + NADH + H(+) [RHEA:11788]
  Evidence for the pathway: by sequence model
